EC 2.1.1.2, guanidinoacetate N-methyltransferase (SABIO-RK enzyme)
Other names: S-adenosyl-L-methionine:N-guanidinoacetate methyltransferase; GA methylpherase; guanidinoacetate methyltransferase; guanidinoacetate transmethylase; methionine-guanidinoacetic transmethylase; guanidoacetate methyltransferase
Class: Transferases > Transferring one-carbon groups > Methyltransferases

Reactions measured:
- S-Adenosyl-L-methionine + Guanidinoacetate <-> S-Adenosyl-L-homocysteine + Creatine